EC 1.14.11.50: (-)-deoxypodophyllotoxin synthase (BRENDA)
Class: Oxidoreductases > Acting on paired donors, with incorporation or reduction of molecular oxygen > With 2-oxoglutarate as one donor, and incorporation of one atom of oxygen into each donor
transferred to EC 1.14.20.8